oleoylcarnitine
Homo sapiens, Comparative Toxicogenomics Database, MeSH C026968

Effects on cell and tissue processes:
- [sodium arsenite affects lipid metabolic process] which results in decreased abundance of oleoylcarnitine, in Hep G2 Cells (PMID 38734222)
- [[Polystyrenes results in increased abundance of Microplastics] which affects metabolic process] which results in decreased abundance of oleoylcarnitine, in Liver, Epithelial Cells, Cell Line, Transformed (PMID 38065500)
